Organism: Pseudomonas aeruginosa PAO1
Location: Cytoplasmic
Specific function: nucleic acid binding, exonuclease activity

Gene Ontology:
Function: nucleic acid binding; exonuclease activity

Protein: probable nuclease (PA3232)